Selenocysteinyl-tRNA(Sec) biosynthesis in Geotalea daltonii (strain DSM 22248 / JCM 15807 / FRC-32) (Geobacter daltonii)

Class: Aminoacyl-tRNA biosynthesis

Sub-pathway: L-seryl-tRNA(Sec) from L-serine and tRNA(Sec)
Step 1 of 1: Serine--tRNA ligase, gene serS (Geob_1192), UniProt B9M3Q9, EC 6.1.1.11
  tRNA(Ser) + L-serine + ATP = L-seryl-tRNA(Ser) + AMP + diphosphate + H(+) [RHEA:12292]
  tRNA(Sec) + L-serine + ATP = L-seryl-tRNA(Sec) + AMP + diphosphate + H(+) [RHEA:42580]
  Location: Cytoplasm
  Evidence for the pathway: by sequence model

Sub-pathway: selenocysteinyl-tRNA(Sec) from L-seryl-tRNA(Sec) (bacterial route)
Step 1 of 1: L-seryl-tRNA(Sec) selenium transferase, gene selA (Geob_0561), UniProt B9LZW4, EC 2.9.1.1
  L-seryl-tRNA(Sec) + selenophosphate + H(+) = L-selenocysteinyl-tRNA(Sec) + phosphate [RHEA:22728]
  Cofactors: pyridoxal 5'-phosphate
  Location: Cytoplasm
  Function: Converts seryl-tRNA(Sec) to selenocysteinyl-tRNA(Sec) required for selenoprotein biosynthesis.
  Evidence for the pathway: by sequence model
